Bfsp2 (MGI:MGI:1333828)
GO-CAM causal activity model. Organism: Mus musculus.

Annotated activities:
- Bfsp2 acts causally upstream of or within lens fiber cell development (occurs in lens fiber) [mutant phenotype: PMID 15037121]
- Bfsp2 acts causally upstream of or within intermediate filament cytoskeleton organization (occurs in lens fiber) [mutant phenotype: PMID 15037121]
- Bfsp2 acts causally upstream of or within cytoskeleton organization [mutant phenotype: PMID 12573667]
- Bfsp2 acts causally upstream of or within cell maturation (occurs in lens fiber) [mutant phenotype: PMID 18326727]
- Bfsp2 has protein binding; input Ppl; occurs in lens fiber [physical interaction: PMID 19029034]
- Bfsp2 has protein binding; input Lgsn [physical interaction: PMID 18178558]
- Bfsp2 has structural constituent of eye lens [direct assay: PMID 12426373]
Other statements:
- Bfsp2 (located in cytoplasm) [direct assay: PMID 12835653]
- Bfsp2 (located in intermediate filament) [direct assay: PMID 18178558]